MNXR179624: RXNQT-4166

Reaction: acetyl-CoA + 2-Oxo-6-methylthiohexanoic acid = 2-(4'-Methylthio)butylmalic acid + CoA
Not balanced or not checked.
Compounds:
- acetyl-CoA (MNXM1104266; chebi:57288), C23H34N7O17P3S, charge -4, SMILES CC(=O)SCCNC(=O)CCNC(=O)[C@H](O)C(C)(C)COP(=O)([O-])OP(=O)([O-])OC[C@H]1O[C@@H](N2C=NC3=C2N=CN=C3N)[C@H](O)[C@@H]1OP(=O)([O-])[O-]
- 2-Oxo-6-methylthiohexanoic acid (MNXM3819; chebi:80965), C7H12O3S, charge 0, SMILES CSCCCCC(=O)C(=O)O
- 2-(4'-Methylthio)butylmalic acid (MNXM5447; chebi:80966), C9H16O5S, charge 0, SMILES CSCCCCC(O)(CC(=O)O)C(=O)O
- CoA (MNXM727276; chebi:57287), C21H32N7O16P3S, charge -4, SMILES CC(C)(COP(=O)([O-])OP(=O)([O-])OC[C@H]1O[C@@H](N2C=NC3=C2N=CN=C3N)[C@H](O)[C@@H]1OP(=O)([O-])[O-])[C@@H](O)C(=O)NCCC(=O)NCCS

The same reaction in each source database:
- ModelSEED rxn31069 (RXNQT-4166; reac_1283): Acetyl-CoA + 2-Oxo-6-methylthiohexanoic acid = CoA + 2-(4'-Methylthio)butylmalate
